N-carbamoyl-L-aspartate(2-)
Type: small molecule
Organism: Homo sapiens
Identifier: CHEBI:32814

Curated causal relations that act on it:
1. CAD (Multifunctional protein CAD) up-regulates the quantity of N-carbamoyl-L-aspartate(2-) (small molecule) by chemical modification.
  Evidence (PMID 28552578; Homo sapiens): CAD is a 243 kDa polypeptide formed by the fusion of four enzymatic domains that initiate the de novo biosynthesis of pyrimidine nucleotides . The first two domains, glutaminase (GLN) and carbamoyl phosphate synthetase (CPS-II), initiate the pathway, catalyzing the formation of carbamoyl phosphate (CP) from bicarbonate, glutamine, and two ATP molecules. Next, the labile CP is partially channeled to the C-terminal aspartate transcarbamoylase (ATC) domain where it reacts with aspartate to form carbamoyl aspartate. Then, carbamoyl aspartate is condensated to dihydroorotate, the cyclic precursor of the pyrimidine ring, by the dihydroorotase (DHO), a Zn metalloenzyme fused between CPS and ATC domains.
2. L-aspartate(1-) (small molecule) up-regulates the quantity of N-carbamoyl-L-aspartate(2-) (small molecule) as its precursor.
  Evidence (PMID 28552578; Homo sapiens): CAD is a 243 kDa polypeptide formed by the fusion of four enzymatic domains that initiate the de novo biosynthesis of pyrimidine nucleotides . The first two domains, glutaminase (GLN) and carbamoyl phosphate synthetase (CPS-II), initiate the pathway, catalyzing the formation of carbamoyl phosphate (CP) from bicarbonate, glutamine, and two ATP molecules. Next, the labile CP is partially channeled to the C-terminal aspartate transcarbamoylase (ATC) domain where it reacts with aspartate to form carbamoyl aspartate. Then, carbamoyl aspartate is condensated to dihydroorotate, the cyclic precursor of the pyrimidine ring, by the dihydroorotase (DHO), a Zn metalloenzyme fused between CPS and ATC domains.
3. carbamoyl phosphate(2-) (small molecule) up-regulates the quantity of N-carbamoyl-L-aspartate(2-) (small molecule) as its precursor.
  Evidence (PMID 28552578; Homo sapiens): CAD is a 243 kDa polypeptide formed by the fusion of four enzymatic domains that initiate the de novo biosynthesis of pyrimidine nucleotides . The first two domains, glutaminase (GLN) and carbamoyl phosphate synthetase (CPS-II), initiate the pathway, catalyzing the formation of carbamoyl phosphate (CP) from bicarbonate, glutamine, and two ATP molecules. Next, the labile CP is partially channeled to the C-terminal aspartate transcarbamoylase (ATC) domain where it reacts with aspartate to form carbamoyl aspartate. Then, carbamoyl aspartate is condensated to dihydroorotate, the cyclic precursor of the pyrimidine ring, by the dihydroorotase (DHO), a Zn metalloenzyme fused between CPS and ATC domains.
4. CAD (Multifunctional protein CAD) down-regulates the quantity of N-carbamoyl-L-aspartate(2-) (small molecule) by chemical modification.
  Evidence (PMID 28552578; Homo sapiens): CAD is a 243 kDa polypeptide formed by the fusion of four enzymatic domains that initiate the de novo biosynthesis of pyrimidine nucleotides . The first two domains, glutaminase (GLN) and carbamoyl phosphate synthetase (CPS-II), initiate the pathway, catalyzing the formation of carbamoyl phosphate (CP) from bicarbonate, glutamine, and two ATP molecules. Next, the labile CP is partially channeled to the C-terminal aspartate transcarbamoylase (ATC) domain where it reacts with aspartate to form carbamoyl aspartate. Then, carbamoyl aspartate is condensated to dihydroorotate, the cyclic precursor of the pyrimidine ring, by the dihydroorotase (DHO), a Zn metalloenzyme fused between CPS and ATC domains.